Gluconeogenesis in Saccharolobus solfataricus (strain ATCC 35092 / DSM 1617 / JCM 11322 / P2) (Sulfolobus solfataricus)

Class: Carbohydrate biosynthesis

Member: Phosphoenolpyruvate carboxykinase [GTP], gene pckG (SSO2537), UniProt Q97VS5, EC 4.1.1.32
  oxaloacetate + GTP = phosphoenolpyruvate + GDP + CO2 [RHEA:10388]
  Cofactors: Mn(2+)
  Location: Cytoplasm
  Function: Catalyzes the conversion of oxaloacetate (OAA) to phosphoenolpyruvate (PEP), the rate-limiting step in the metabolic pathway that produces glucose from lactate and other precursors derived from the citric acid cycle.
  Evidence for the pathway: by sequence model
Member: Triosephosphate isomerase, gene tpiA (SSO2592), UniProt Q97VM8, EC 5.3.1.1
  D-glyceraldehyde 3-phosphate = dihydroxyacetone phosphate [RHEA:18585]
  Location: Cytoplasm
  Function: Involved in the gluconeogenesis. Catalyzes stereospecifically the conversion of dihydroxyacetone phosphate (DHAP) to D-glyceraldehyde-3-phosphate (G3P).
  Evidence for the pathway: by sequence model
